miRTrail - a comprehensive webserver for analyzing gene and miRNA patterns to enhance the understanding of regulatory mechanisms in diseases
miRTrail - a comprehensive webserver for analyzing gene and miRNA patterns to enhance the understanding of regulatory mechanisms in diseases. Cedric Laczny, et al. BMC Bioinformatics. 2012;13:36-36. PMC3352041, F1

Workflow. Workflow of miRTrail. User submits two RNA sets (one is the set of deregulated miRNAs, the other is the set of deregulated mRNAs, both for the same disease). Orange color represents information flow of miRNA-related information: For each provided miRNA, the target mRNAs are determined (based on microCosm predictions or custom, uploaded interactions). This information then is used by miRTrail, indicated by the red arrow. In general, red color represents flow of mRNA-related information: The uploaded mRNA set as well as the miRNA targets are used in GeneTrail to perform ORAs as described in the "Methods"-section. Blue color represents information flow of results-related information, e.g. for the overlap of pathway sets. Finally in the results, the network analysis allows for targeted inspection of the provided information, based e.g. on miRNA families-related subnetworks. The modular design of miRTrail becomes visible here, also allowing for convenient extension of future analyses and usage for a diversity of different organisms.
